TRNA-queuosine biosynthesis in Azorhizobium caulinodans (strain ATCC 43989 / DSM 5975 / JCM 20966 / LMG 6465 / NBRC 14845 / NCIMB 13405 / ORS 571)

Class: tRNA modification

Member: S-adenosylmethionine:tRNA ribosyltransferase-isomerase, gene queA (AZC_2308), UniProt A8I5Q2, EC 2.4.99.17
  7-aminomethyl-7-carbaguanosine(34) in tRNA + S-adenosyl-L-methionine = epoxyqueuosine(34) in tRNA + adenine + L-methionine + 2 H(+) [RHEA:32155]
  Location: Cytoplasm
  Evidence for the pathway: by sequence model
